ATP5MC2 (Homo sapiens): relations recorded in Comparative Toxicogenomics Database
Gene-to-gene relations here were derived automatically, often by joining two papers through a shared chemical. They need not mean that one gene acts on the other.

ATP5MC2 has its state changed by AQP7 [PMID 11972053, 32406909]; AQP9 [PMID 11972053, 19341753, 32406909]; AS3MT [PMID 28537708, 32406909]; CTSL [PMID 23968587, 32406909]; GSTO1 [PMID 16930657, 32406909]; PNP [PMID 12928150, 19248796, 32406909]; SLCO1B1 [PMID 16479312, 32406909].
ATP5MC2 is affected by CGP 52608 [PMID 28238834]; aflatoxin B1 [PMID 27153756]; all-trans-retinoic acid [PMID 21934132]; arsenite(3-) [PMID 32406909]; benzo[a]pyrene [PMID 27901495]; copper(II) sulfate [PMID 19549813]; disodium selenite [PMID 18175754]; doxorubicin [PMID 29803840]; ketoconazole [PMID 36621641]; lead(0) [PMID 28903495]; lipopolysaccharide [PMID 31059760]; paracetamol [PMID 31059760, 33387578]; valproic acid [PMID 23179753, 25979313, 29501571].
ATP5MC2 is in a complex with G3BP1; RORA.